Zinc Sulfate
Mus musculus, Comparative Toxicogenomics Database, MeSH D019287

Zinc Sulfate results in increased expression of mRNA:
- Rgn, Runx2, Tnfsf11 (PMID 18327666)
- Mt1, Slc30a1 (PMID 10952993)
- Apoe (PMID 1883846)
- Casp3 (PMID 17295206)
- Hmox1 (PMID 23085594)
- Mt2 (PMID 26763393)
- Slc30a2 (PMID 14608047)

Zinc Sulfate results in increased expression of protein:
- Apoe (PMID 1883846)
- Cr1l (PMID 15086380)
- Mtf1 (PMID 11213479)
- Nedd4 (PMID 20100827)

Zinc Sulfate affects the localization of protein:
- Slc30a1, Slc30a2, Slc30a4, Slc39a3 (PMID 14608047)

Zinc Sulfate results in decreased expression of mRNA:
- Ctsk (PMID 17295206)
- Slc39a3 (PMID 14608047)

Zinc Sulfate deficiency results in decreased expression of mRNA:
- Mt1, Slc30a1 (PMID 10952993)

Zinc Sulfate results in increased phosphorylation of protein:
- Akt1 (PMID 16224792)

Zinc Sulfate results in decreased expression of protein:
- Pten (PMID 20100827)

Interactions in context:
- [Cryptoxanthins co-treated with Zinc Sulfate] results in decreased expression of ACP5 mRNA (PMID 18636177)
- [CSF1 protein co-treated with TNFSF11 protein co-treated with Cryptoxanthins co-treated with Zinc Sulfate] results in decreased expression of ACP5 mRNA (PMID 18636177)
- [Zinc Sulfate co-treated with Genistein co-treated with CSF1 protein co-treated with TNFSF11 protein] results in decreased expression of ACP5 mRNA (PMID 17295206)
- [Ethanol co-treated with Zinc Sulfate] results in increased activity of ADH1 protein (PMID 15920153)
- [Ethanol co-treated with Zinc Sulfate] results in increased expression of ADH1 protein (PMID 15920153)
- Wortmannin inhibits the reaction [Zinc Sulfate results in increased phosphorylation of AKT1 protein] (PMID 16224792)
- [Betaine co-treated with Choline co-treated with Folic Acid co-treated with Methionine co-treated with Vitamin B 12 co-treated with Zinc Sulfate co-treated with Ethanol] results in increased expression of ALDH2 protein (PMID 20118189)
- [Ethanol co-treated with Zinc Sulfate] results in increased activity of ALDH3A1 protein (PMID 15920153)
- Cycloheximide inhibits the reaction [[Genistein co-treated with Zinc Sulfate] results in increased expression of BGLAP mRNA] (PMID 17203194)
- [Genistein co-treated with Zinc Sulfate] results in increased expression of BGLAP mRNA (PMID 17203194)
- [Zinc Sulfate co-treated with CR1L protein] results in increased expression of C3 protein (PMID 15086380)
- Cryptoxanthins promotes the reaction [Zinc Sulfate results in increased expression of CASP3 mRNA] (PMID 18636177)
- [CSF1 protein co-treated with TNFSF11 protein co-treated with Cryptoxanthins] promotes the reaction [Zinc Sulfate results in increased expression of CASP3 mRNA] (PMID 18636177)
- [CSF1 protein co-treated with TNFSF11 protein co-treated with Zinc Sulfate] promotes the reaction [Cryptoxanthins results in increased expression of CASP3 mRNA] (PMID 18636177)
- Cycloheximide inhibits the reaction [Cryptoxanthins promotes the reaction [Zinc Sulfate results in increased expression of CASP3 mRNA]] (PMID 18636177)
- Cycloheximide inhibits the reaction [[CSF1 protein co-treated with TNFSF11 protein co-treated with Cryptoxanthins] promotes the reaction [Zinc Sulfate results in increased expression of CASP3 mRNA]] (PMID 18636177)
- Cycloheximide inhibits the reaction [[CSF1 protein co-treated with TNFSF11 protein co-treated with Zinc Sulfate] promotes the reaction [Cryptoxanthins results in increased expression of CASP3 mRNA]] (PMID 18636177)
- Cycloheximide inhibits the reaction [Genistein promotes the reaction [[Zinc Sulfate co-treated with CSF1 protein co-treated with TNFSF11 protein] results in increased expression of CASP3 mRNA]] (PMID 17295206)
- Cycloheximide inhibits the reaction [Genistein promotes the reaction [Zinc Sulfate results in increased expression of CASP3 mRNA]] (PMID 17295206)
- Cycloheximide inhibits the reaction [Zinc Sulfate promotes the reaction [Cryptoxanthins results in increased expression of CASP3 mRNA]] (PMID 18636177)
- Dichlororibofuranosylbenzimidazole inhibits the reaction [Cryptoxanthins promotes the reaction [Zinc Sulfate results in increased expression of CASP3 mRNA]] (PMID 18636177)
- Dichlororibofuranosylbenzimidazole inhibits the reaction [[CSF1 protein co-treated with TNFSF11 protein co-treated with Cryptoxanthins] promotes the reaction [Zinc Sulfate results in increased expression of CASP3 mRNA]] (PMID 18636177)
- Dichlororibofuranosylbenzimidazole inhibits the reaction [[CSF1 protein co-treated with TNFSF11 protein co-treated with Zinc Sulfate] promotes the reaction [Cryptoxanthins results in increased expression of CASP3 mRNA]] (PMID 18636177)
- Dichlororibofuranosylbenzimidazole inhibits the reaction [Genistein promotes the reaction [[Zinc Sulfate co-treated with CSF1 protein co-treated with TNFSF11 protein] results in increased expression of CASP3 mRNA]] (PMID 17295206)
- Dichlororibofuranosylbenzimidazole inhibits the reaction [Genistein promotes the reaction [Zinc Sulfate results in increased expression of CASP3 mRNA]] (PMID 17295206)
- Dichlororibofuranosylbenzimidazole inhibits the reaction [Zinc Sulfate promotes the reaction [Cryptoxanthins results in increased expression of CASP3 mRNA]] (PMID 18636177)
- Genistein promotes the reaction [[Zinc Sulfate co-treated with CSF1 protein co-treated with TNFSF11 protein] results in increased expression of CASP3 mRNA] (PMID 17295206)
- Genistein promotes the reaction [Zinc Sulfate results in increased expression of CASP3 mRNA] (PMID 17295206)
- [Zinc Sulfate co-treated with CSF1 protein co-treated with TNFSF11 protein] results in increased expression of CASP3 mRNA (PMID 17295206)
- Zinc Sulfate promotes the reaction [Cryptoxanthins results in increased expression of CASP3 mRNA] (PMID 18636177)
- Zinc Sulfate promotes the reaction [Genistein results in increased expression of CASP3 mRNA] (PMID 17295206)
- [Betaine co-treated with Choline co-treated with Folic Acid co-treated with Methionine co-treated with Vitamin B 12 co-treated with Zinc Sulfate co-treated with Ethanol] results in increased activity of CAT protein (PMID 20118189)
- Zinc Sulfate inhibits the reaction [Lipopolysaccharides results in increased activity of CHUK protein] (PMID 10820281)
- Cycloheximide inhibits the reaction [[Genistein co-treated with Zinc Sulfate] results in increased expression of COL1A1 mRNA] (PMID 17203194)
- [Genistein co-treated with Zinc Sulfate] results in increased expression of COL1A1 mRNA (PMID 17203194)
- Cryptoxanthins promotes the reaction [[Zinc Sulfate co-treated with CSF1 protein co-treated with TNFSF11 protein] results in decreased expression of CTSK mRNA] (PMID 18636177)
- Cryptoxanthins promotes the reaction [[Zinc Sulfate co-treated with CSF1 protein co-treated with TNFSF11 protein] results in decreased expression of NFATC1 mRNA] (PMID 18636177)
- [CSF1 protein co-treated with TNFSF11 protein co-treated with Zinc Sulfate] results in decreased expression of CTSK mRNA (PMID 17295206)
- [CSF1 protein co-treated with TNFSF11 protein co-treated with Zinc Sulfate] results in decreased expression of NFATC1 mRNA (PMID 17295206)
- Genistein promotes the reaction [[CSF1 protein co-treated with TNFSF11 protein co-treated with Zinc Sulfate] results in decreased expression of CTSK mRNA] (PMID 17295206)
- Genistein promotes the reaction [[CSF1 protein co-treated with TNFSF11 protein co-treated with Zinc Sulfate] results in decreased expression of NFATC1 mRNA] (PMID 17295206)
- [Zinc Sulfate co-treated with CSF1 protein co-treated with TNFSF11 protein] results in decreased expression of CTSK mRNA (PMID 18636177)
- [Zinc Sulfate co-treated with CSF1 protein co-treated with TNFSF11 protein] results in decreased expression of NFATC1 mRNA (PMID 18636177)
- Zinc Sulfate promotes the reaction [[CSF1 protein co-treated with TNFSF11 protein co-treated with Genistein] results in decreased expression of CTSK mRNA] (PMID 17295206)
- Cryptoxanthins promotes the reaction [Zinc Sulfate results in decreased expression of CTSK mRNA] (PMID 18636177)
- Zinc Sulfate promotes the reaction [Genistein results in decreased expression of CTSK mRNA] (PMID 17295206)
- [Betaine co-treated with Choline co-treated with Folic Acid co-treated with Methionine co-treated with Vitamin B 12 co-treated with Zinc Sulfate] inhibits the reaction [Ethanol results in increased expression of CYP2E1 protein] (PMID 20118189)
- Zinc Sulfate inhibits the reaction [Ethanol results in increased activity of CYP2E1 protein] (PMID 15920153)
- Zinc Sulfate inhibits the reaction [Ethanol results in increased expression of CYP2E1 protein] (PMID 15920153)
- [Betaine co-treated with Choline co-treated with Folic Acid co-treated with Methionine co-treated with Vitamin B 12 co-treated with Zinc Sulfate co-treated with Ethanol] results in increased expression of CYP4A10 protein (PMID 20118189)
- Zinc Sulfate inhibits the reaction [N,N,N',N'-tetrakis(2-pyridylmethyl)ethylenediamine inhibits the reaction [FCER1A protein affects the localization of RELA protein]] (PMID 16818790)
- Zinc Sulfate inhibits the reaction [Carbon Tetrachloride results in increased expression of GPT protein] (PMID 26763393)
- Zinc Sulfate inhibits the reaction [Ethanol results in decreased expression of GPX1 protein] (PMID 15920153)
- [Ethanol co-treated with Zinc Sulfate] results in increased expression of GSR protein (PMID 15920153)
- [Zinc Sulfate co-treated with HGF protein] results in increased phosphorylation of MAPK1 protein (PMID 22374166)
- [Zinc Sulfate co-treated with HGF protein] results in increased phosphorylation of MAPK3 protein (PMID 22374166)
- [Zinc Sulfate co-treated with HGF protein] results in increased phosphorylation of MET protein (PMID 22374166)
- 1-(5-Isoquinolinesulfonyl)-2-Methylpiperazine inhibits the reaction [Zinc Sulfate results in increased expression of MT1 mRNA] (PMID 15142038)
- bisindolylmaleimide I inhibits the reaction [Zinc Sulfate results in increased expression of MT1 mRNA] (PMID 15142038)
- Dichlororibofuranosylbenzimidazole inhibits the reaction [Zinc Sulfate results in increased expression of MT1 mRNA] (PMID 15142038)
- Dicumarol inhibits the reaction [Zinc Sulfate results in increased expression of MT1 mRNA] (PMID 15142038)
- [Ethanol co-treated with Zinc Sulfate] results in increased expression of MT1 protein (PMID 15920153)
- Staurosporine inhibits the reaction [Zinc Sulfate results in increased expression of MT1 mRNA] (PMID 15142038)
- [Cryptoxanthins co-treated with Zinc Sulfate] results in decreased expression of NFATC1 mRNA (PMID 18636177)
- [Zinc Sulfate results in increased abundance of Zinc] which results in decreased expression of NPAS2 mRNA (PMID 36450499)
- [Zinc Sulfate results in increased abundance of Zinc] which results in decreased expression of PER2 mRNA (PMID 36450499)
- [Betaine co-treated with Choline co-treated with Folic Acid co-treated with Methionine co-treated with Vitamin B 12 co-treated with Zinc Sulfate co-treated with Ethanol] results in increased expression of PPARA protein (PMID 20118189)
- Cycloheximide inhibits the reaction [Zinc Sulfate results in increased expression of RGN mRNA] (PMID 18327666)
- Dichlororibofuranosylbenzimidazole inhibits the reaction [Zinc Sulfate results in increased expression of RGN mRNA] (PMID 18327666)
- Cycloheximide inhibits the reaction [Zinc Sulfate results in increased expression of RUNX2 mRNA] (PMID 18327666)
- Dichlororibofuranosylbenzimidazole inhibits the reaction [Zinc Sulfate results in increased expression of RUNX2 mRNA] (PMID 18327666)
- 1-(5-Isoquinolinesulfonyl)-2-Methylpiperazine inhibits the reaction [Zinc Sulfate results in increased expression of SLC30A1 mRNA] (PMID 15142038)
- Dichlororibofuranosylbenzimidazole inhibits the reaction [Zinc Sulfate results in increased expression of SLC30A1 mRNA] (PMID 15142038)
- Dicumarol inhibits the reaction [Zinc Sulfate results in increased expression of SLC30A1 mRNA] (PMID 15142038)
- Staurosporine inhibits the reaction [Zinc Sulfate results in increased expression of SLC30A1 mRNA] (PMID 15142038)
- TAS1R3 protein affects the susceptibility to Zinc Sulfate (PMID 19244541)
- Zinc Sulfate inhibits the reaction [Ethanol results in increased expression of TNF protein] (PMID 15920153)
- Cycloheximide inhibits the reaction [Zinc Sulfate results in increased expression of TNFSF11 mRNA] (PMID 18327666)
- Dichlororibofuranosylbenzimidazole inhibits the reaction [Zinc Sulfate results in increased expression of TNFSF11 mRNA] (PMID 18327666)
- TRPM5 protein affects the susceptibility to Zinc Sulfate (PMID 19244541)

Effects on cell and tissue processes:
- Zinc Sulfate inhibits the reaction [[S-Nitroso-N-Acetylpenicillamine results in increased abundance of Nitric Oxide] which results in increased apoptotic DNA fragmentation], in Thymocytes, Cells, Cultured (PMID 7673702)
- NPAS2 protein inhibits the reaction [[Zinc Sulfate results in increased abundance of Zinc] which results in increased apoptotic process], in Liver, Cell Line, Tumor (PMID 36450499)
- PER2 protein inhibits the reaction [[Zinc Sulfate results in increased abundance of Zinc] which results in increased apoptotic process], in Liver, Cell Line, Tumor (PMID 36450499)
- Zinc Sulfate inhibits the reaction [[S-Nitroso-N-Acetylpenicillamine results in increased abundance of Nitric Oxide] which results in increased apoptotic process], in Thymocytes, Cells, Cultured (PMID 7673702)
- [Zinc Sulfate results in increased abundance of Zinc] which results in increased apoptotic process, in Liver, Cell Line, Tumor (PMID 36450499)
- NPAS2 protein inhibits the reaction [[Zinc Sulfate results in increased abundance of Zinc] which results in decreased cellular metabolic process], in Liver, Cell Line, Tumor (PMID 36450499)
- PER2 protein inhibits the reaction [[Zinc Sulfate results in increased abundance of Zinc] which results in decreased cellular metabolic process], in Liver, Cell Line, Tumor (PMID 36450499)
- [Zinc Sulfate results in increased abundance of Zinc] which results in decreased cellular metabolic process, in Liver, Cell Line, Tumor (PMID 36450499)
- Zinc Sulfate inhibits the reaction [bromobenzene results in increased lipid catabolic process], in Kidney (PMID 27270452)
- Zinc Sulfate inhibits the reaction [bromobenzene results in increased lipid catabolic process], in Liver (PMID 27270452)
